Pathway figure: Proposed mechanism by which 6-HOF inhibits LPS-induced osteoclastogenesis
Paper: 6-Hydroxyflavone Attenuates Inflammatory Osteolysis by Inhibiting Osteoclast Activation via the Nrf2 and Calcium Signaling Pathways. Kun Qian, et al. Inflammation. 2026 Apr 10;49(1). PMC13183763, F8

Caption: Proposed mechanism by which 6-HOF inhibits LPS-induced osteoclastogenesis. LPS stimulation induces oxidative stress and Ca²⁺ oscillations, promoting osteoclast proliferation and activation. 6-HOF activates the Keap1/Nrf2 antioxidant pathway to scavenge excessive ROS, thereby suppressing Nfatc1 activation. In parallel, inhibition of Ca²⁺ oscillations further limits Nfatc1 activity, synergistically restraining osteoclast formation
